Reaction: ent-Cassa-12,15-diene-2beta,3beta-diol + [Reduced NADPH---hemoprotein reductase] + Oxygen <=> ent-3beta-Hydroxycassa-12,15-dien-2-one + [Oxidized NADPH---hemoprotein reductase] + 2 H2O
KEGG reaction R11986

Equation
ent-Cassa-12,15-diene-2beta,3beta-diol + [Reduced NADPH---hemoprotein reductase] + Oxygen <=> ent-3beta-Hydroxycassa-12,15-dien-2-one + [Oxidized NADPH---hemoprotein reductase] + 2 H2O

Compounds
* H2O (C00001, H2O)
* Oxygen (C00007, O2)
* [Reduced NADPH---hemoprotein reductase] (C03024)
* [Oxidized NADPH---hemoprotein reductase] (C03161)
* ent-3beta-Hydroxycassa-12,15-dien-2-one (C21826, C20H30O2)
* ent-Cassa-12,15-diene-2beta,3beta-diol (C21829, C20H32O2)

Substrate-product pairs
* ent-3beta-Hydroxycassa-12,15-dien-2-one / ent-Cassa-12,15-diene-2beta,3beta-diol (RC00154)

Enzymes
* ent-cassadiene hydroxylase (EC 1.14.14.69)

Comment
* the last step of three-step reaction (see R11981, R11982+R11985+R11986)

Cross-references
* RHEA: 55503
